Fatty acid beta-oxidation in Salmonella typhi

Class: Lipid metabolism

Member: 3-ketoacyl-CoA thiolase, gene fadA (STY3578), UniProt P0A2H8, EC 2.3.1.16
  an acyl-CoA + acetyl-CoA = a 3-oxoacyl-CoA + CoA [RHEA:21564]
  Location: Cytoplasm
  Evidence for the pathway: by sequence model
Member: Fatty acid oxidation complex subunit alpha, gene fadB (STY3577), UniProt Q8Z3C6, EC 4.2.1.17, 5.1.2.3, 5.3.3.8, 1.1.1.35
  a (3S)-3-hydroxyacyl-CoA + NAD(+) = a 3-oxoacyl-CoA + NADH + H(+) [RHEA:22432]
  a (3S)-3-hydroxyacyl-CoA = a (2E)-enoyl-CoA + H2O [RHEA:16105]
  a 4-saturated-(3S)-3-hydroxyacyl-CoA = a (3E)-enoyl-CoA + H2O [RHEA:20724]
  (3S)-3-hydroxybutanoyl-CoA = (3R)-3-hydroxybutanoyl-CoA [RHEA:21760]
  a (3Z)-enoyl-CoA = a 4-saturated (2E)-enoyl-CoA [RHEA:45900]
  a (3E)-enoyl-CoA = a 4-saturated (2E)-enoyl-CoA [RHEA:45228]
  Evidence for the pathway: by sequence model
Member: Long-chain-fatty-acid--CoA ligase, gene fadD (STY1948), UniProt P63522, EC 6.2.1.3
  a long-chain fatty acid + ATP + CoA = a long-chain fatty acyl-CoA + AMP + diphosphate [RHEA:15421]
  Cofactors: Mg(2+)
  Location: Membrane; Peripheral membrane protein
  Evidence for the pathway: by similarity
Member: Acyl-coenzyme A dehydrogenase, gene fadE (STY0354), UniProt Q8Z937, EC 1.3.8.7, 1.3.8.8
  a medium-chain 2,3-saturated fatty acyl-CoA + oxidized [electron-transfer flavoprotein] + H(+) = a medium-chain (2E)-enoyl-CoA + reduced [electron-transfer flavoprotein] [RHEA:14477]
  a long-chain 2,3-saturated fatty acyl-CoA + oxidized [electron-transfer flavoprotein] + H(+) = a long-chain (2E)-enoyl-CoA + reduced [electron-transfer flavoprotein] [RHEA:17721]
  Cofactors: FAD
  Evidence for the pathway: by similarity
Member: 3-ketoacyl-CoA thiolase, gene fadI (STY2621), UniProt Q8Z4Y9, EC 2.3.1.16
  an acyl-CoA + acetyl-CoA = a 3-oxoacyl-CoA + CoA [RHEA:21564]
  Location: Cytoplasm
  Evidence for the pathway: by sequence model
Member: Fatty acid oxidation complex subunit alpha, gene fadJ (STY2620), UniProt Q8Z4Z0, EC 4.2.1.17, 5.1.2.3, 1.1.1.35
  a (3S)-3-hydroxyacyl-CoA = a (2E)-enoyl-CoA + H2O [RHEA:16105]
  a 4-saturated-(3S)-3-hydroxyacyl-CoA = a (3E)-enoyl-CoA + H2O [RHEA:20724]
  a (3S)-3-hydroxyacyl-CoA + NAD(+) = a 3-oxoacyl-CoA + NADH + H(+) [RHEA:22432]
  (3S)-3-hydroxybutanoyl-CoA = (3R)-3-hydroxybutanoyl-CoA [RHEA:21760]
  Location: Cytoplasm
  Function: Catalyzes the formation of a hydroxyacyl-CoA by addition of water on enoyl-CoA. Also exhibits 3-hydroxyacyl-CoA epimerase and 3-hydroxyacyl-CoA dehydrogenase activities.
  Evidence for the pathway: by sequence model
